Reaction: L-leucine (MNXM1106761) + L-glutamine (MNXM37) + L-tyrosine (MNXM76) = Glutaminyl-Tyrosyl-Leucine (MNXM744712) + 2 H2O (WATER)
Mass and charge balanced.
Compounds:
- L-leucine (MNXM1106761; chebi:57427), C6H13NO2, charge 0, SMILES CC(C)C[C@H]([NH3+])C(=O)[O-]
- L-glutamine (MNXM37; chebi:58359), C5H10N2O3, charge 0, SMILES NC(=O)CC[C@H]([NH3+])C(=O)[O-]
- L-tyrosine (MNXM76; chebi:58315), C9H11NO3, charge 0, SMILES [NH3+][C@@H](CC1=CC=C(O)C=C1)C(=O)[O-]
- Glutaminyl-Tyrosyl-Leucine (MNXM744712; biggM:glntyrleu), C20H30N4O6, charge 0, SMILES CC(C)C[C@@H](NC(=O)[C@H](CC1=CC=C(O)C=C1)NC(=O)[C@H](N)CCC(N)=O)C(=O)O
- H2O (WATER; mnx:WATER), H2O, charge 0, SMILES [H]O[H]

The same reaction in each source database:
- BiGG: L-Glutamine + L-Leucine + L-Tyrosine = 2 H2O H2O + Glutaminyl-Tyrosyl-Leucine

Names: Metabolism (Formation/Degradation) of GlntyrLeu

Source identifiers: BiGG GLNTYRLEUr
MetaNetX MNXR157798
